MNXR183989: [Wnt protein] O-palmitoleoyl-L-serine hydrolase

Reaction: (9Z)-hexadecenoate + Myosin light chain = O-[(9Z)-hexadecenoyl]serine residue + H2O
Not balanced or not checked.
Compounds:
- (9Z)-hexadecenoate (MNXM1107900; chebi:32372), C16H29O2, charge -1, SMILES CCCCCC/C=C\CCCCCCCC(=O)[O-]
- Myosin light chain (MNXM96087; keggC:C01003), C4H6N2O3*2, charge 0, SMILES [*]NC(=O)[C@H](CO)NC([*])=O
- O-[(9Z)-hexadecenoyl]serine residue (MNXM146208; chebi:85189), C19H33NO3*2, charge 0, SMILES [*]N[C@@H](COC(=O)CCCCCCC/C=C\CCCCCC)C([*])=O
- H2O (WATER; mnx:WATER), H2O, charge 0, SMILES [H]O[H]
EC numbers: 3.1.1.98 ([Wnt protein] O-palmitoleoyl-L-serine hydrolase)

The same reaction in each source database:
- ModelSEED rxn41337: H2O + Wnt-Protein-O-9Z-hexadecenoyl-L-serine = H+ + Palmitoleic acid + Myosin light chain
